# T-box(Trp) regulon

Organism: Chloroflexus sp. Y-400-fl
Source: RegPrecise 3
Regulator type: RNA regulatory element
Size: 1 genes in 1 operons
Method: comparative genomics reconstruction; positions are relative to the first gene's start codon

Regulated operons:
Operon trpB
  Element: ATAACCGACGTTGAT... at -320 (score 77.6)
  trpB (Chy400_1532): Tryptophan synthase beta chain like (EC 4.2.1.20)

Biological process: Amino acid metabolism
Effector: Trp-tRNA
Regulator family: RF00230
Regulog: T-box(Trp) - Chloroflexia
